Non-cardiomyocytes in anticancer drug-induced cardiotoxicity: A systematic review
Role of non-cardiomyocytes in anticancer drug-induced cardiotoxicity: A systematic review. Suifen Xie, et al. iScience. 2022 Nov 18;25(11):105283. PMC9589207, F2

Signaling regulation in endothelial cells(A) the regulation mechanism of cardiac endothelial cell senescence and cardiac fibrosis. Dox-induced overactivation of autophagy and inhibition of mTOR degrades VEGFR2 in a short time and decline continuously, promoting endothelial cell senescence. EndMT is a phenotypic transformation process in which endothelial cells gradually lose their own characteristics and acquire interstitial characteristics. The activation of NF- κ B-nial pathway induced by ROS may be a potential way of EndMT, and autophagy obstacle is the cause of ROS accumulation.(B) The interaction between endothelial cells and fibroblasts inhibits endothelial cell proliferation. Irisin is a novel hormone-like myokine that ameliorates autophagy disorders and EndMT by regulating UCP2. NRG-1 is an active cardiac growth factor released by endothelial cells, which plays an anti-apoptotic effect by combining with ErbB2/ErbB4 heterodimer on the surface of cardiomyocytes.(C) the interaction between endothelial cells and cardiomyocytes induces apoptosis and myocardial fibrosis. Abbreviations: Endothelial cells, endothelial cells; Cardiac fibroblasts, cardiac fibroblasts; ALK4/5, a type of TGF-β receptor; ErbB2/ErbB4, a member of the ErbB family of receptor tyrosine kinases; NRG-1, neuromodulatory protein-1; ATG7, autophagy-related gene 7; NF-κB, nuclear factor kappa light chain enhancer of activated B cells; EndMT, endothelial-to-mesenchymal transition; VEGFR2, vascular endothelial growth factor receptor 2; mTOR, mammalian target of rapamycin.

Candidate Homo sapiens genes, from OCR of the figure and alias matching: ATG7, MTOR, ERBB4, ERBB2, NRG1
